Scheme of the regulatory interactions connecting PREP1 and PBX1 expression with the TGFB–SMAD3 pathway, cellular invasion, and EMT
Transcription factor PREP1 induces EMT and metastasis by controlling the TGF-β–SMAD3 pathway in non-small cell lung adenocarcinoma. Maurizio Risolino, et al. Proc Natl Acad Sci U S A. 2014 Sep 9;111(36):E3775-E3784. PMC4246949, Fig. 9

Scheme of the regulatory interactions connecting PREP1 and PBX1 expression with the TGF-β–SMAD3 pathway, cellular invasion, and EMT.

Automatic matches of the figure's words to Homo sapiens gene names (unchecked): PBX1, SMAD3, JUN
